Caption: UDP-d-xylose biosynthesis pathway representation in PoplarCyc 1.0. Note that the pathway does not distinguish cytosolic reaction with EC # 4.1.1.35 from the corresponding reaction catalyzed by membrane-bound and Golgi-localized enzymes.
Paper: Enhancing a Pathway-Genome Database (PGDB) to capture subcellular localization of metabolites and enzymes: the nucleotide-sugar biosynthetic pathways of Populus trichocarpa. Ambarish Nag, et al. Database (Oxford). 2012;2012:bas013. PMC3316911, Figure 2
Pathway figure: UDP-d-xylose biosynthesis pathway representation in PoplarCyc 1.0
